stellata-2,6,19-triene (cpd35677) in ModelSEED biochemistry

formula C25H40, charge 0, mass 340.591; SMILES C=C(C)[C@H]1CC[C@]2(C)[C@@H]1CC[C@]1(C)C/C=C(\C)CC/C=C(\C)CC[C@H]12; InChIKey JFQLHYSXZPELNV-LNYIGJDBSA-N

Synonyms: (3S,3aR,5aR,7E,11E,14aR,14bR)-5a,8,12,14b-tetramethyl-3-(prop-1-en-2-yl)-1,2,3,3a,4,5,5a,6,9,10,13,14,14a,14b-tetradecahydrocycloundeca[e]indene

MetaCyc CPD-18553; ChEBI 138048

Formed in:
- pendp <=> PPi + stellata-2,6,19-triene (rxn45999, EC 4.2.3.178)
Consumed in:
- 3 O2 + 3 Reduced flavin + stellata-2,6,19-triene <=> 4 H2O + 4 H+ + 3 Flavin + stellatate (rxn41395, EC 1.14.14.M35)
- O2 + Reduced flavin + stellata-2,6,19-triene <=> H2O + H+ + Flavin + stellatic alcohol (rxn47817)
- 3 O2 + stellata-2,6,19-triene + 3 reduced [NADPH--hemoprotein reductase] <=> 4 H2O + 4 H+ + stellatate + 3 oxidized [NADPH--hemoprotein reductase] (rxn56149)